# DDT-dehydrochlorinase
KEGG ortholog K22678
Symbol: dhl1
EC: 4.5.1.1

Reactions catalysed
DDT <=> 1,1-Dichloro-2,2-bis(4-chlorophenyl)ethylene + Hydrochloric acid (R04522)

Pathways
Dioxin degradation (map00621)
Microbial metabolism in diverse environments (map01120)

Functional classification
Enzymes > 4. Lyases > 4.5  Carbon-halide lyases > 4.5.1  Carbon-halide lyases (only sub-subclass identified to date) > 4.5.1.1  DDT-dehydrochlorinase

Cross-references
GO: 0018833

References
Rangachary L et al. PURIFICATION and characterization of ddt-dehydrohalogenase from Pseudomonas putida T5. Prep Biochem Biotechnol 42:60-76 (2012) doi:10.1080/10826068.2011.563639
